Kinetic measurements of one enzymatic reaction
Mus musculus: enzyme, Cntfr (O88507), Jak1 (P52332), Ifna1 (P01572), Socs1 (O35716), Cntfr (O88507), Jak1 (P52332), Ifna1 (P01572), Socs1 (O35716). Source: Control mechanism of JAK/STAT signal transduction pathway (PMID 12527385).
  - forward direction; tissue liver; unimolecular rate constant 0.1 s^-1, bimolecular rate constant 2e+07 M^-1 s^-1

Reaction: SOCS1 + IFNRJ2_activated <-> ((IFNRJ2_activated)(SOCS1)) (SABIO-RK)